SLC27A3: innate immunity interactions
Curated in InnateDB. Organism: Homo sapiens.

RNF2 (RING1B) physically associates with SLC27A3 (physical association). coimmunoprecipitation, epithelial cell, prostate gland, PMID 24457600